Regulon: Glycine regulon
Organism: Desulfovibrio desulfuricans subsp. desulfuricans str. ATCC 27774
Source: RegPrecise 3
Regulator type: RNA regulatory element
Size: 4 genes in 2 operons
Method: comparative genomics reconstruction; positions are relative to the first gene's start codon
Biological process: Glycine metabolism
Effector: Glycine
Regulator family: RF00504
Regulog: Glycine - Desulfovibrionales

Regulated operons:
Operon grdB-grdE
  Element: GTTAATGCGTGAGAG... at -637 (score 53.6)
  grdB (Ddes_0112): Glycine reductase component B beta subunit (EC 1.21.4.2) / Glycine reductase component B alpha subunit (EC 1.21.4.2)
  grdE (Ddes_0113): Glycine reductase component B gamma subunit (EC 1.21.4.2); selenocysteine-containing
Operon Ddes_0984-cycA
  Element: AATGATGACCATGAG... at -238 (score 61.7)
  Ddes_0984: Hypothetical protein
  cycA (Ddes_0983): D-serine/D-alanine/glycine transporter
